Relations between molecules in a Homo sapiens pathway from HumanCyc.
These relations were computed from reaction records, so a cited paper may support only one of the underlying steps.

coenzyme A(4-) is used to produce adenosine 5'-monophosphate(2-) [PMID 3705620, 5862532, 7061490, 7061494, 10198260, 10434065 and 28 more]; propionyl-CoA(4-) [PMID 283398, 676035, 1121274, 1527093, 1679347, 1703300 and 33 more].

Genes (0): 
Small molecules (3): adenosine 5'-monophosphate(2-); coenzyme A(4-); propionyl-CoA(4-)

Pathway: 2-methyl-branched fatty acid beta-oxidation